Candidate Homo sapiens genes, from OCR of the figure and alias matching: BAX, TRAF2, EIF2A, ATF4, BCL2, ERO1A
Candidate Mus musculus genes, from OCR of the figure and alias matching: Bax, Traf2, Eif2a, Atf4, Bcl2, Ero1a

Caption: The apoptotic pathways regulated by the UPR. In response to ER stress, PERK, and IRE1α are activated through their homodimerization and autophosphorylation. Activated PERK phosphorylates translation initiation factor eIF2α, which can selectively induce expression of proapoptotic transcription factors ATF4 and CHOP. CHOP induces expression of numerous proapoptotic factors including DR5, TRB3, CAVI, and BCL2 family proteins. CHOP can also induce expression of GADD34 and ERO1α, leading to apoptosis by increasing protein synthesis and oxidation in the ER of stressed cells. On activation of the UPR, IRE1α serves as a scaffold protein to form a complex with TRAF2 and ASK1, which subsequently activates the JNK-mediated apoptotic pathway. Furthermore, ER stress can induce BAX and BAK localization and oligomerization at the ER, which promotes calcium release from the ER to the cytosol. Increased cytosolic calcium concentration stimulates calcium uptake into the mitochondrial matrix, which can result in depolarization of the inner membrane and transition of the outer membrane permeability pore. This causes cytochrome c release and Apaf-1-dependent activation of the apoptosome leading to apoptosis. In addition, ER stress may also promote dissociation of TRAF2 from ER membrane-resident procaspase-12, allowing caspase-12 activation to mediate apoptosis. Mito Mitochondria, Cyt-c Cytochrome c, pCP12 Procaspase-12, CP12 Caspase-12, CP9 Caspase-9, CP-3 Caspase-3.
Paper: Regulation of Apoptosis by the Unfolded Protein Response. Andrew Fribley, et al. Methods Mol Biol. ;559:191-204. PMC3684430, F1
Pathway figure: Apoptotic pathways regulated by the UPR
